RHEA:10432: 2-(acetamidomethylene)succinate hydrolase

Enzyme classification: EC 3.5.1.29, 2-(acetamidomethylene)succinate hydrolase
Equation: 2-(acetamidomethylene)succinate + 2 H2O + H(+) = succinate semialdehyde + acetate + NH4(+) + CO2
Participants:
- 2-(acetamidomethylene)succinate [2-(acetamidomethylidene)succinate(2−)]: CHEBI:57698; formula C7H7NO5, charge -2; SMILES CC(=O)N/C=C(/CC(=O)[O-])C(=O)[O-]
- H(+) [hydron]: CHEBI:15378; formula H, charge 1; SMILES [H+]
- 2 x H2O [water]: CHEBI:15377; formula H2O, charge 0; SMILES O
- succinate semialdehyde [4-oxobutanoate]: CHEBI:57706; formula C4H5O3, charge -1; SMILES O=CCCC(=O)[O-]
- acetate: CHEBI:30089; formula C2H3O2, charge -1; SMILES CC(=O)[O-]
- NH4(+) [ammonium]: CHEBI:28938; formula H4N, charge 1; SMILES [NH4+]
- CO2 [carbon dioxide]: CHEBI:16526; formula CO2, charge 0; SMILES O=C=O
Reaction SMILES (left to right): CC(=O)N/C=C(/CC(=O)[O-])C(=O)[O-].[H]O[H].[H]O[H].[H+]>>O=CCCC(=O)[O-].CC(=O)[O-].[H][N+]([H])([H])[H].O=C=O
Status: approved, chemically balanced.
Gene Ontology function: GO:0047411 2-(acetamidomethylene)succinate hydrolase activity
Cross-references: MetaCyc 3.5.1.29-RXN; KEGG R01649

Enzymes curated in Swiss-Prot (1 proteins, 1 organisms):
- Mesorhizobium japonicum (strain LMG 29417 / CECT 9101 / MAFF 303099) (Mesorhizobium loti (strain MAFF 303099)): mlr6787, 2-(acetamidomethylene)succinate hydrolase (Q988D4; experimental; PMID:18635903)

Literature: PMID:3972793, PMID:5769993
